Proc (MGI:MGI:97771)
GO-CAM causal activity model. Organism: Mus musculus.

Annotated activities:
- Proc acts causally upstream of or within regulation of circulating fibrinogen levels [PMID 9788960]
- Proc acts causally upstream of or within negative regulation of blood coagulation [PMID 9788960]
- Proc acts causally upstream of or within liver development [PMID 9788960]
- Proc has peptidase activity; input F5 [PMID 9616155]